SLC38A2: innate immunity interactions
Curated in InnateDB. Organism: Homo sapiens.

SLC38A2 interacts with ELAVL1 (physical association; SLC38A2 rna). anti bait coimmunoprecipitation, epithelial cell, cervical cancer cell line, PMID 19322201